Relations of Homo sapiens ELK1 in Comparative Toxicogenomics Database, through Pathway Commons
Gene-to-gene relations here were derived automatically, often by joining two papers through a shared chemical. They need not mean that one gene acts on the other.

ELK1 controls expression of BAX [PMID 21642427]; CDKN1A [PMID 21642427]; EGR1 [PMID 2072895, 2109185, 2189103, 3127059, 3672127, 7624335 and 20 more]; MCL1 [PMID 26264181]; TNFRSF10B [PMID 27222248].
ELK1 has its expression controlled by IFNG [PMID 19549798]; MAP2K1 [PMID 21642427]; MAPK1 [PMID 21642427]; MAPK8 [PMID 21642427]; TNF [PMID 19549798].
ELK1 has its state changed by AQP7 [PMID 11972053, 16008523]; AQP9 [PMID 11972053, 16008523, 19341753]; AS3MT [PMID 16008523, 28537708]; CTSL [PMID 16008523, 23968587]; CXCL8 [PMID 25435355, 28238931]; EGF; GPER1 [PMID 22453024]; GSTO1 [PMID 16008523, 16930657]; HSPA1A [PMID 25435355, 31730894]; IL1B; KRAS [PMID 27222248]; MAPK1 [PMID 7588619, 7889942, 8007980, 8262053, 8386592, 8477450 and 45 more]; MAPK3 [PMID 7588619, 7889942, 8007980, 8262053, 8386592, 8477450 and 45 more]; PNP [PMID 12928150, 16008523, 19248796]; SLCO1B1 [PMID 16008523, 16479312]; TGFA.
ELK1 is affected by (+)-catechin [PMID 24763279]; (-)-anisomycin [PMID 12660819]; (-)-epigallocatechin 3-gallate [PMID 22079256]; 1,1,1-Trichloro-2-(o-chlorophenyl)-2-(p-chlorophenyl)ethane [PMID 18791200]; 17beta-estradiol [PMID 16024245, 22453024, 23094148]; 2,3,7,8-tetrachlorodibenzodioxine [PMID 15897893, 19684285, 24058054]; 2-(2-amino-3-methoxyphenyl)chromen-4-one [PMID 10564177, 10903806, 12660819, 16407847, 17599376, 32683294]; 4-hydroxynon-2-enal [PMID 12419474]; 4-hydroxyphenyl retinamide; Arsenic Trioxide [PMID 32683294]; CGP 52608 [PMID 28238834]; Copper [PMID 30911355]; DDT [PMID 18791200]; Enterolactone [PMID 19167446]; Mitotane [PMID 18791200]; N(alpha)-methyl-L-tryptophan [PMID 31054353]; N-methyl-4-phenylpyridinium [PMID 26264181]; Nicotine [PMID 29486207]; Resveratrol [PMID 23452621, 25645941]; SB 203580 [PMID 10903806, 12660819, 21642427]; Tanshinone I [PMID 30506648]; Tetrachlorobisphenol A [PMID 33582643, 36190352]; U0126 [PMID 15103026, 17599376, 18316600, 21642427, 25625231, 30364229]; Vitamin E [PMID 11522656]; aflatoxin B1 [PMID 27153756].
ELK1 is affected by anthra[1,9-cd]pyrazol-6(2H)-one [PMID 12660819, 18316600, 21642427]; arsenite(3-) [PMID 10445758, 16008523]; baicalein [PMID 25625231]; baicalin [PMID 25625231]; benzene [PMID 21843810, 33064461]; benzo[a]pyrene [PMID 25435355, 27901495, 30157460]; butyric acid [PMID 15103026]; cadmium atom [PMID 35301059]; cadmium dichloride [PMID 23741332, 33129824]; cadmium sulfate [PMID 18654764]; cannabidiol [PMID 32992648]; chelator [PMID 30911355]; chrysin [PMID 25625231]; cisplatin [PMID 27392435]; cobalt dichloride [PMID 18654764]; copper(II) sulfate [PMID 10564177]; coumestrol [PMID 19167446]; curcumin [PMID 18316600, 23452621]; cycloheximide [PMID 19684285]; deoxynivalenol [PMID 33890134]; dicrotophos [PMID 28302478]; dioxygen [PMID 23452621, 32992648]; erlotinib hydrochloride [PMID 25625231, 30364229]; galangin [PMID 25625231]; genistein [PMID 23452621].
ELK1 is affected by hydrogen peroxide [PMID 12419474]; lead(II) chloride [PMID 18654764]; leflunomide [PMID 30364229]; mancozeb [PMID 21375462]; methoxyacetic acid [PMID 15103026]; ozone [PMID 32992648]; phenobarbital [PMID 25625231]; phorbol 13-acetate 12-myristate [PMID 18791200, 21375462]; potassium chromate [PMID 22079256]; pterostilbene [PMID 19549798]; quercetin [PMID 12653748, 12888923, 27514524]; rifampicin [PMID 24552687]; sodium arsenite [PMID 10564177, 12016162, 12660819, 15292961, 17384772, 21642427]; sulindac sulfide [PMID 17599376]; temozolomide [PMID 31758290]; testosterone enanthate [PMID 17440010]; titanium dioxide [PMID 34973136]; trichostatin A [PMID 15103026]; troglitazone [PMID 11888673]; urethane [PMID 28818685]; valproic acid [PMID 15103026, 29154799]; vanadyl sulfate [PMID 10564177]; vecuronium bromide [PMID 29486207]; wortmannin [PMID 36190352]; zinc sulfate [PMID 10564177].
ELK1 is affected by zoledronic acid [PMID 20977926].
ELK1 is in a complex with CDKN1A; DDIT4; RORA.